Reaction: NADH (MNXM10) + acetyl-CoA (MNXM1104266) + tetradecanoyl-CoA (MNXM1104283) + H(+) (MNXM1) = (2E)-hexadecenoyl-CoA (MNXM1104633) + CoA (MNXM727276) + NAD(+) (MNXM8) + H2O (WATER)
Mass and charge balanced.
Compounds:
- NADH (MNXM10; chebi:57945), C21H27N7O14P2, charge -2, SMILES NC(=O)C1=CN([C@@H]2O[C@H](COP(=O)([O-])OP(=O)([O-])OC[C@H]3O[C@@H](N4C=NC5=C4N=CN=C5N)[C@H](O)[C@@H]3O)[C@@H](O)[C@H]2O)C=CC1
- acetyl-CoA (MNXM1104266; chebi:57288), C23H34N7O17P3S, charge -4, SMILES CC(=O)SCCNC(=O)CCNC(=O)[C@H](O)C(C)(C)COP(=O)([O-])OP(=O)([O-])OC[C@H]1O[C@@H](N2C=NC3=C2N=CN=C3N)[C@H](O)[C@@H]1OP(=O)([O-])[O-]
- tetradecanoyl-CoA (MNXM1104283; chebi:57385), C35H58N7O17P3S, charge -4, SMILES CCCCCCCCCCCCCC(=O)SCCNC(=O)CCNC(=O)[C@H](O)C(C)(C)COP(=O)([O-])OP(=O)([O-])OC[C@H]1O[C@@H](N2C=NC3=C2N=CN=C3N)[C@H](O)[C@@H]1OP(=O)([O-])[O-]
- H(+) (MNXM1; mnx:PROTON), H, charge 1, SMILES [H+]
- (2E)-hexadecenoyl-CoA (MNXM1104633; chebi:61526), C37H60N7O17P3S, charge -4, SMILES CCCCCCCCCCCCC/C=C/C(=O)SCCNC(=O)CCNC(=O)[C@H](O)C(C)(C)COP(=O)([O-])OP(=O)([O-])OC[C@H]1O[C@@H](N2C=NC3=C2N=CN=C3N)[C@H](O)[C@@H]1OP(=O)([O-])[O-]
- CoA (MNXM727276; chebi:57287), C21H32N7O16P3S, charge -4, SMILES CC(C)(COP(=O)([O-])OP(=O)([O-])OC[C@H]1O[C@@H](N2C=NC3=C2N=CN=C3N)[C@H](O)[C@@H]1OP(=O)([O-])[O-])[C@@H](O)C(=O)NCCC(=O)NCCS
- NAD(+) (MNXM8; chebi:57540), C21H26N7O14P2, charge -1, SMILES NC(=O)C1=CC=C[N+]([C@@H]2O[C@H](COP(=O)([O-])OP(=O)([O-])OC[C@H]3O[C@@H](N4C=NC5=C4N=CN=C5N)[C@H](O)[C@@H]3O)[C@@H](O)[C@H]2O)=C1
- H2O (WATER; mnx:WATER), H2O, charge 0, SMILES [H]O[H]

The same reaction in each source database:
- BiGG: Acetyl-CoA + H+ + Nicotinamide adenine dinucleotide - reduced + Tetradecanoyl-CoA (n-C14:0CoA) = Coenzyme A + H2O H2O + Nicotinamide adenine dinucleotide + Trans-Hexadec-2-enoyl-CoA

Names: Beta oxidation fatty acid

Source identifiers: BiGG FAOXC161140m
MetaNetX MNXR99300
